guanosine 5'-O-(2-thiodiphosphate)
Mus musculus, Comparative Toxicogenomics Database, MeSH C023427

Guanosine 5'-O-(2-thiodiphosphate) results in decreased activity of protein:
- Trpc6 (PMID 11179201)

Effects on cell and tissue processes:
- guanosine 5'-O-(2-thiodiphosphate) results in increased negative regulation of iron ion import across plasma membrane, in HEK293 Cells (PMID 27681840)
- guanosine 5'-O-(2-thiodiphosphate) inhibits the reaction [Quercetin results in increased negative regulation of membrane depolarization], in Interstitial Cells of Cajal, Intestine, Small, Cells, Cultured (PMID 25967872)
